aflatoxicol
Homo sapiens, Comparative Toxicogenomics Database, MeSH C012170

Interactions in context:
- [CYP19A1 protein results in increased metabolism of Aflatoxin B1] which results in increased chemical synthesis of aflatoxicol (PMID 21296134)
- [finrozole inhibits the reaction [Aflatoxin B1 results in increased expression of CYP19A1 mRNA]] which results in decreased chemical synthesis of aflatoxicol (PMID 21296134)
- [Tamoxifen inhibits the reaction [Aflatoxin B1 results in increased expression of CYP19A1 mRNA]] which results in decreased chemical synthesis of aflatoxicol (PMID 21296134)
